A biosynthetic gene cluster
Organism: Streptomyces antibioticus (NCBI taxon 1890)
Biosynthetic class: PKS, Type II
Locus: AJ632203.2. Evidence linking the locus to the compound: Knock-out studies; Heterologous expression
Annotation: completeness complete, quality questionable.

Genes, in cluster order
- CAG14955.2 (405 aa, + strand): tRNA-synthetase class I
- CAG14956.1 (211 aa, - strand): putative pyridoxine 5-phosphate oxidase
- CAG14957.1 (120 aa, - strand): ArsR regulator
- ovmE (CAG14958.1; 412 aa, + strand): putative transmembrane efflux protein from the major facilitator superfamily. predicted role: transport
- ovmX (CAG14959.1; 277 aa, + strand): putative nucleotide-diphosphate-sugar epimerase. predicted role: biosynthetic, additional; domains RmlD_sub_bind
- ovmY (CAG14960.1; 215 aa, + strand): TetR-family transcriptional repressor. predicted role: regulatory
- ovmZ (CAG14961.1; 241 aa, - strand): ovmZ protein
- ovmR (CAG14962.1; 255 aa, + strand): IclR-family regulator. predicted role: regulatory
- ovmOI (CAG14963.1; 494 aa, + strand): oxygenase. role: tailoring (shown by other in vivo study)
- ovmC (CAG14964.1; 110 aa, + strand): cyclase. predicted role: biosynthetic, additional
- ovmP (CAG14965.1; 374 aa, + strand): keto-acyl synthase alpha. predicted role: biosynthetic; domain order PKS_KS(Iterative-KS)
- ovmK (CAG14966.1; 407 aa, + strand): keto-acyl synthase beta. role: scaffold biosynthesis (shown by knock-out); domain order PKS_KS(Iterative-KS)
- ovmS (CAG14967.1; 90 aa, + strand): acyl carrier protein. predicted role: biosynthetic, additional; domain order ACP
- ovmT (CAG14968.1; 260 aa, + strand): ketoreductase. predicted role: biosynthetic, additional; domain order PKS_KR
- ovmA (CAG14969.1; 315 aa, + strand): aromatase. predicted role: biosynthetic, additional; domain order Polyketide_cyc2 - Polyketide_cyc2
- ovmOII (CAG14970.1; 490 aa, + strand): oxygenase. role: tailoring (shown by other in vivo study)
- ovmOIII (CAG14971.1; 506 aa, + strand): oxygenase. role: tailoring (shown by other in vivo study)
- ovmF (CAG14972.1; 293 aa, + strand): 4'-phosphopantetheinyl transferase. predicted role: biosynthetic, additional; domain order ACPS
- ovmG (CAG14973.1; 514 aa, + strand): acetyl-CoA carboxylase complex, beta-chain. predicted role: biosynthetic, additional
- ovmH (CAG14974.1; 572 aa, + strand): acetyl-CoA carboxylase complex, alpha-chain. predicted role: biosynthetic, additional; domains ATP-grasp
- CAG14975.1 (172 aa, - strand): putative MarR-family repressor. predicted role: regulatory
- CAG14976.1 (267 aa, + strand): putative 3-keto-acyl carrier protein reductase. predicted role: biosynthetic, additional; domain order PKS_KR
- CAG14977.1 (171 aa, + strand): hypothetical protein
- CAG14978.1 (102 aa, + strand): hypothetical protein

References: PMID 15368568, PMID 18988223

This cluster makes oviedomycin (MIBiG BGC0000253).

Compounds
- oviedomycin: C19H10O7, 350.0427 Da; SMILES CC1=C(O)C(=O)C2=C(C=C(O)C3=C2C(=O)C2=CC=CC(O)=C2C3=O)C1=O; bioactivity: cytotoxic; database ids npatlas:NPA018728, pubchem:5323531